OR11H4 (olfactory receptor, family 11, subfamily H, member 4)
Signalling relations curated in SPIKE. Organism: Homo sapiens.

Member of: Olfactory receptors-F11 (family)